SynGO synapse annotation of Eea1
GO-CAM causal activity model. Organism: Mus musculus.
Rationale: Figure 3: immunofluorescence staining and confocal microscopy showed early endosome marker protein EEA1 was localized to dendrites but, to a lesser extend, also at and near dendritic spines in cultured hippocampal neurons. EEA1 localization to spines, as well as co-localization of GluA1 and EEA1 (anywhere in dendrites/spines), was increased upon stimulus.. Experimental description: M&M: "Primary cultures of embryonic hippocampal cells were prepared from CD1 mice on embryonic day E17.5-E18.5."
Gene products: Eea1

Annotated activities:
1. activity of Eea1 [PMID 34564930]
   occurs in: postsynaptic early endosome (part of hippocampal formation) [PMID 34564930]